NAD salvage pathway II (PNC IV cycle) (MetaCyc pathway; reactions matched in BKMS-react)

1. ATP + deamido-NAD+ + L-glutamine + H2O = AMP + diphosphate + NAD+ + L-glutamate
   enzyme: NAD+ synthase (EC 6.3.1.5) [Escherichia coli K-12 nadE; Bacillus subtilis subsp. subtilis str. 168 nadE]; NAD+ synthase (glutamine-hydrolysing) (EC 6.3.5.1) [Homo sapiens NADSYN1; Mus musculus Nadsyn1; Saccharomyces cerevisiae S288C QNS1; Arabidopsis thaliana At1g55090]
   note: natural substrates, nucleotide
   ids: KEGG R00257; MetaCyc NAD-SYNTH-GLN-RXN; BRENDA BR147
2. beta-nicotinamide D-ribonucleotide + H2O = beta-nicotinate D-ribonucleotide + NH3
   enzyme: nicotinamide-nucleotide amidase (EC 3.5.1.42) [Escherichia coli K-12 pncC]
   note: natural substrates, nucleotide
   ids: KEGG R02322; MetaCyc NMNAMIDOHYDRO-RXN; BRENDA BR22692
3. ATP + beta-nicotinate D-ribonucleotide = diphosphate + deamido-NAD+
   enzyme: nicotinamide-nucleotide adenylyltransferase (EC 2.7.7.1) [Homo sapiens NMNAT1, NMNAT2, NMNAT3; Mus musculus Nmnat1, Nmnat2, Nmnat3; Saccharomyces cerevisiae S288C NMA1, NMA2, POF1; Escherichia coli K-12 nadR; Arabidopsis thaliana NMNAT]; nicotinate-nucleotide adenylyltransferase (EC 2.7.7.18) [Homo sapiens NMNAT1, NMNAT2, NMNAT3; Mus musculus Nmnat1, Nmnat2, Nmnat3; Saccharomyces cerevisiae S288C NMA1, NMA2; Escherichia coli K-12 nadD; Arabidopsis thaliana NMNAT; Bacillus subtilis subsp. subtilis str. 168 nadD]
   note: natural substrates
   ids: KEGG R03005; MetaCyc NICONUCADENYLYLTRAN-RXN; SABIO-RK 11646,2857; BRENDA BR47865
4. ATP + deamido-NAD+ + NH3 = AMP + diphosphate + NAD+
   enzyme: NAD+ synthase (EC 6.3.1.5) [Escherichia coli K-12 nadE; Bacillus subtilis subsp. subtilis str. 168 nadE]; NAD+ synthase (glutamine-hydrolysing) (EC 6.3.5.1) [Homo sapiens NADSYN1; Mus musculus Nadsyn1; Saccharomyces cerevisiae S288C QNS1; Arabidopsis thaliana At1g55090]
   note: natural substrates
   ids: KEGG R00189; MetaCyc NAD-SYNTH-NH3-RXN; SABIO-RK 13688; BRENDA BR96
5. NAD+ + H2O = 5'-AMP + NMN
   enzyme: ADP-ribose diphosphatase (EC 3.6.1.13) [Homo sapiens NUDT14, NUDT5, NUDT9; Mus musculus Nudt14, Nudt5, Nudt9; Saccharomyces cerevisiae S288C YSA1; Escherichia coli K-12 nudF; Arabidopsis thaliana At4g24730, NUDT10, NUDT14, NUDT23, NUDT2, NUDT4, NUDT6, NUDT7; Bacillus subtilis subsp. subtilis str. 168 nudF]; FAD diphosphatase (EC 3.6.1.18) [Homo sapiens FLAD1, NUDT6; Mus musculus Flad1, Nudt6; Saccharomyces cerevisiae S288C FPY1; Arabidopsis thaliana NUDT23]; ADP-sugar diphosphatase (EC 3.6.1.21) [Arabidopsis thaliana NUDT14]; NAD+ diphosphatase (EC 3.6.1.22) [Homo sapiens FLAD1, NUDT12, NUDT13, NUDT6; Mus musculus Flad1, Nudt12, Nudt13, Nudt6; Saccharomyces cerevisiae S288C NPY1; Escherichia coli K-12 nudC; Arabidopsis thaliana NUDT10, NUDT19, NUDT1, NUDT2, NUDT4, NUDT6, NUDT7]; UDP-sugar diphosphatase (EC 3.6.1.45) [Escherichia coli K-12 ushA]; nucleotide diphosphatase (EC 3.6.1.9) [Homo sapiens ASMTL, ENPP1, ENPP3, NUDT15; Mus musculus Enpp1, Enpp3, Nudt15; Saccharomyces cerevisiae S288C NPP1, NPP2, YOR111W; Escherichia coli K-12 yhdE, nudI; Bacillus subtilis subsp. subtilis str. 168 maf]; nicotinamide-nucleotide adenylyltransferase (EC 2.7.7.1) [Homo sapiens NMNAT1, NMNAT2, NMNAT3; Mus musculus Nmnat1, Nmnat2, Nmnat3; Saccharomyces cerevisiae S288C NMA1, NMA2, POF1; Escherichia coli K-12 nadR; Arabidopsis thaliana NMNAT]; oligonucleotidase (EC 3.1.13.3); phosphodiesterase I (EC 3.1.4.1) [Homo sapiens ENPP1, ENPP3, FAN1; Mus musculus Enpp1, Enpp3, Fan1; Saccharomyces cerevisiae S288C NPP1, NPP2; Arabidopsis thaliana FAN1]
   note: natural substrates
   ids: KEGG R00103; MetaCyc NADPYROPHOSPHAT-RXN; SABIO-RK 684; BRENDA BS139758
Gene names in square brackets are Swiss-Prot proteins with that EC number.